Furanogermenone
KEGG compound C17488

[Properties]
- Formula: C15H20O2
- Exact mass: 232.1463
- Mol weight: 232.32

[Cross-references]
- CAS: 81678-18-4
- PubChem: 96023834
- ChEBI: 81126
- KNApSAcK: C00012358
- J-GLOBAL: J988.011I
